Actively Controllable Solid Phase Microextraction in a Hierarchically Organized Block Copolymer-Nanopore Electrode Array Sensor for Charge-Selective Detection of Bacterial Metabolites
Actively Controllable Solid Phase Microextraction in a Hierarchically Organized Block Copolymer-Nanopore Electrode Array Sensor for Charge-Selective Detection of Bacterial Metabolites. Jin Jia, et al. Anal Chem. ;93(43):14481-14488. PMC8628481, F1

Architecture and scheme of the hierarchically-organized BCP@NEA electrochemical SERS sensor. (A) Phenazine biosynthetic pathway in P. aeruginosa. PCA, phenazine-1-carboxylic acid; 1-OHP, 1-hydroxyphenazine; 5-MCA, 5-methylphenazine-1-carboxylic acid; PCN, phenazine-1-carboxamide; PYO, pyocyanin. Phenazine-modifying genes for the conversion reactions are labelled along with arrows., – (B) Schematic illustration of the electrochemical SERS sensor with BCP gate closed at pH 7.0. (C) Schematic illustration of the electrochemical SERS sensor with BCP gate open at pH 4.5 for the permselective transport and detection of negatively charged molecules by square wave voltammetry and SERS.
